Automatic matches of the figure's words to Homo sapiens gene names (unchecked): TGFA, RHOA, RHO

Caption: A summary of the mechanisms through which statins attenuate pulmonary fibrosis. Inflammatory cells release inflammatory factors and the profibrotic factor TGF-β, which promote ROS release and activate ROS-related signaling pathways. Statins inhibit inflammation and act on ROS-related signaling pathways. In addition, statins upregulate PPAR-γ expression, which inhibits the activity of TGF-β, as well as YAP activity through the mevalonate pathway. Statins inhibit TGF-β and CTGF expression in fibroblasts by inhibiting the cholesterol synthesis pathway, which is associated with the inhibition of Rho prenylation. Abbreviations: CGTF: connective tissue growth factor; ECM: extracellular matrix; ERK: extracellular signal-regulated kinase; GGPP: geranylgeranyl-pyrophosphate; HMG-CoA: 3-hydroxy-3-methylglutaryl-coenzyme A; IL-13: interleukin 13; NOX: nicotinamide adenine dinucleotide phosphate oxidase; p38: p38 mitogen-activated protein kinase; PPAR-γ: peroxisome proliferator-activated receptor gamma; Rho: Rho guanosine triphosphate-activating protein (GTPase); RhoA: transforming protein RhoA (Ras homolog family member A); ROS: reactive oxygen species; TGF-β: tumor growth factor beta; YAP: Yes-associated protein.
Paper: Progress of Statin Therapy in the Treatment of Idiopathic Pulmonary Fibrosis. Leiya Kou, et al. Oxid Med Cell Longev. 2022;2022:6197219. PMC8957418, F3
Pathway figure: Progress of Statin Therapy in the Treatment of Idiopathic Pulmonary Fibrosis
